MNXR194472: reaction in the MetaNetX namespace

Reaction: N-docosanoyl-(4R)-hydroxysphinganine (MNXM107029) + H(+) (MNXM1) + CoA (MNXM727276) = (4R)-hydroxysphinganine (MNXM1104918) + docosanoyl-CoA (MNXM726559)
Mass and charge balanced.
Compounds:
- N-docosanoyl-(4R)-hydroxysphinganine (MNXM107029; chebi:67024), C40H81NO4, charge 0, SMILES CCCCCCCCCCCCCCCCCCCCCC(=O)N[C@@H](CO)[C@H](O)[C@H](O)CCCCCCCCCCCCCC
- H(+) (MNXM1; mnx:PROTON), H, charge 1, SMILES [H+]
- CoA (MNXM727276; chebi:57287), C21H32N7O16P3S, charge -4, SMILES CC(C)(COP(=O)([O-])OP(=O)([O-])OC[C@H]1O[C@@H](N2C=NC3=C2N=CN=C3N)[C@H](O)[C@@H]1OP(=O)([O-])[O-])[C@@H](O)C(=O)NCCC(=O)NCCS
- (4R)-hydroxysphinganine (MNXM1104918; chebi:64124), C18H40NO3, charge 1, SMILES CCCCCCCCCCCCCC[C@@H](O)[C@@H](O)[C@@H]([NH3+])CO
- docosanoyl-CoA (MNXM726559; chebi:65059), C43H74N7O17P3S, charge -4, SMILES CCCCCCCCCCCCCCCCCCCCCC(=O)SCCNC(=O)CCNC(=O)[C@H](O)C(C)(C)COP(=O)([O-])OP(=O)([O-])OC[C@H]1O[C@@H](N2C=NC3=C2N=CN=C3N)[C@H](O)[C@@H]1OP(=O)([O-])[O-]

The same reaction in each source database:
- Rhea 65608: docosanoyl-CoA + (4R)-hydroxysphinganine = N-docosanoyl-(4R)-hydroxysphinganine + CoA + H(+)
